# Pegsunercept (USAN)
KEGG drug D05393

## Properties
Formula: C502H758N154O165S16
Exact mass: 12095.1188
Mol weight: 12103.40
Type: Peptide
Sequence: MDSVCPQGKY IHPQNNSICC TKCHKGTYLY NDCPGPGQDT DCRECESGSF TASENHLRHC LSCSKCRKEM GQVEISSCTV DRDTVCGCRK NQYRHYWSEN LFQCFN (Disulfide bridge: 5-19, 20-33, 23-42, 63-78, 66-86, 88-104)

## Efficacy
Anti-inflammatory, TNF-alpha inhibitor

## Targets
TNF (TNFA, TNFSF2)

## Pathways of the targets
MAPK signaling pathway (hsa04010)
Cytokine-cytokine receptor interaction (hsa04060)
NF-kappa B signaling pathway (hsa04064)
mTOR signaling pathway (hsa04150)
TGF-beta signaling pathway (hsa04350)

## Interactions
Drug interaction

## Class
Anti-inflammatory
DG01985  Disease modifying anti-rheumatic drug (DMARD)
DG01936  TNF inhibitor

## Classification
Drug groups > Anti-inflammatory > DG01985  Disease modifying anti-rheumatic drug (DMARD) > DG01936  TNF inhibitor
Target-based classification of drugs > Signaling molecules and receptors > Cytokines > Tumor necrosis factors > TNF (TNFA, TNFSF2)

## Comment
a PEGylated protein (a polyethylene-glycol-modified soluble tumor-necrosis-factor receptor type 1)
Treatment of inflammatory and autoimmune conditions (e.g. rheumatoid arthritis, Crohn's disease) (binds and therapy inhibits the inflammatory activity of tumor necrosis factor)

## Cross-references
CAS: 330988-75-5
PubChem: 47207069
